Compound: Precorrin 6X
KEGG compound C06320
Also called: Precorrin 6A

Properties:
Formula: C44H54N4O16
Exact mass: 894.3535
Mol weight: 894.91

Reactions:
Precorrin 6Y + NADP+ <=> Precorrin 6X + NADPH + H+ (R05150, EC 1.3.1.54)
Precorrin 6X + Acetate + S-Adenosyl-L-homocysteine <=> Precorrin 5 + S-Adenosyl-L-methionine + H2O (R05219, EC 2.1.1.152)

Pathways:
Porphyrin metabolism (map00860)
Metabolic pathways (map01100)
Biosynthesis of cofactors (map01240)

Modules:
Cobalamin biosynthesis, aerobic, uroporphyrinogen III => precorrin 2 => cobyrinate a,c-diamide (M00925)

Cross-references:
PubChem: 8556
ChEBI: 27513
J-GLOBAL: J2.760.996A
